A drug

Properties
Formula: C16H16FNO
Exact mass: 257.1216
Mol weight: 257.30

Efficacy
Appetite suppressant

Class
Gastrointestinal agent
DG01705  Anoretic

This drug is Fenisorex (USAN/INN).
KEGG drug D04150

Classification
Drug groups > Gastrointestinal agent > DG01705  Anoretic

Cross-references
CAS: 34887-52-0
PubChem: 47206097
LigandBox: D04150
NIKKAJI: J447.382E
